Ortholog: two-component system, NarL family, response regulator EvgA
KEGG ortholog K07690
Symbol: evgA, bvgA

Pathways
- Two-component system (map02020)
- Pertussis (map05133)

Modules
- Multidrug resistance, efflux pump MdtEF-TolC (M00697)

Functional classification
- KEGG Orthology (KO) > Brite Hierarchies > Protein families: signaling and cellular processes > Two-component system
- KEGG Orthology (KO) > Brite Hierarchies > Protein families: signaling and cellular processes > Antimicrobial resistance genes
- Two-component system > NarL family > EvgS-EvgA (acid and drug tolerance)
- Antimicrobial resistance genes > Gene sets > Multipdrug resistance modules > Multidrug resistance, efflux pump MdtEF-TolC

Genes in model organisms
- Escherichia coli K-12 MG1655: evgA
- Pseudomonas aeruginosa PAO1: PA0034, PA3045, rocA1

Cross-references
- COG: COG2197
- GO: 0000156

References
- Bock A and Gross R. The unorthodox histidine kinases BvgS and EvgS are responsive to the oxidation status of a quinone electron carrier. Eur J Biochem 269:3479-84 (2002) doi:10.1046/j.1432-1033.2002.03029.x
